EC 5.4.99.65: pre-alpha-onocerin synthase (BRENDA)

Protein in Lycopodium clavatum: LCC (A0A125SXN1) [Araki 2016, Saga 2017]
Natural substrates and products in Lycopodium clavatum: (3S,22S)-2,3:22,23-diepoxy-2,3,22,23-tetrahydrosqualene -> pre-alpha-onocerin [Saga 2017]
Substrates and products in Lycopodium clavatum: 2,3,22,23-dioxidosqualene -> pre-alpha-onocerin [Araki 2016]
Function in Lycopodium clavatum: physiological function (both dioxidosqualene cyclase LCC and dioxidosqualene cyclase LCD are required to produce alpha-onocerin) [Araki 2016]; metabolism (ferns are known to produce onoceroids including onoceranes and serratanes having unusual structures among triterpenes. Serratanes are directly biosynthesized from pre-alpha-onocerin, synthesized by pre-alpha-onocerin synthase, and not from alpha-onocerin, synthesized by alpha-onocerin synthase, EC 5.4.99.66, from pre-alpha-onocerin) [Saga 2017]; physiological function (ferns are known to produce onoceroids including onoceranes and serratanes having unusual structures among triterpenes. Serratanes are directly biosynthesized from pre-alpha-onocerin, synthesized by pre-alpha-onocerin synthase, and not from alpha-onocerin, synthesized by alpha-onocerin synthase, EC 5.4.99.66, from pre-alpha-onocerin) [Saga 2017]
Variants in Lycopodium clavatum: while the heterologous LCC gene expression produces the bicyclic triterpene pre-alpha-onocerin, a combination of LCC and alpha-onocerin synthase LCD produces onoceranes, and that of LCC and tohogenol synthase LCE produces serratanes [Saga 2017]
Cloning in Lycopodium clavatum: expression in Saccharomyces cerevisiae [Araki 2016]; functional recombinant enzyme expression in Saccharomyces cerevisiae strain GIL77, coexpression with alpha-onocerin synthase leading to the production of tohogenol and serratenediol, NMR metabolite identification, overview [Saga 2017]
Names used in Lycopodium clavatum: Lcc [Araki 2016, Saga 2017]

References:
[Araki 2016] Araki, T.; Saga, Y.; Marugami, M.; Otaka, J.; Araya, H.; Saito, K.; Yamazaki, M.; Suzuki, H.; Kushiro, T. Onocerin biosynthesis requires two highly dedicated triterpene cyclases in a fern Lycopodium clavatum (2016), ChemBioChem, 17, 288-290 .
[Saga 2017] Saga, Y.; Araki, T.; Araya, H.; Saito, K.; Yamazaki, M.; Suzuki, H.; Kushiro, T. Identification of serratane synthase gene from the fern Lycopodium clavatum (2017), Org. Lett., 19, 496-499 .